# Cyclothiazide Diuretic Action Pathway (SMP0123145, PW124491)

Organism: Homo sapiens
Category: Metabolite Pathway / Drug Action

## Summary
Cyclothiazide is an oral diuretic drug which acts in the kidney, specifically in the distal convoluted tubule of the nephron. Cyclothiazide is indicated as adjunctive therapy in edema associated with congestive heart failure, hepatic cirrhosis, and corticosteroid and estrogen therapy. It is also indicated in the management of hypertension either as the sole therapeutic agent or to enhance the effectiveness of other antihypertensive drugs in the more severe forms of hypertension. In the distal convoluted tubule (DCT), the regulation of ions such as sodium, potassium, calcium, chloride and magnesium occur. In epithelial cells of the DCT, the basolateral membrane consists of the Na+/K+ ATPase, which pumps Na+ into the interstitium-blood area and K+ into the epithelial cell; the Na+/Ca2+ exchanger, which pumps Na+ into the cell and Ca2+ into the interstitium-blood; and the chloride transporter which transports chloride into the interstitium-blood. The apical membrane contains a calcium channel which transports calcium from the lumen into the epithelial cell, a potassium channel which transports K+ out of the epithelial cell and a Na+/Cl- cotransporter which transports Na+ and Cl- into the epithelial cell. Cyclothiazide targets this Na+/Cl- cotransporter. Cyclothiazide is transported from the blood into the epithelial cells, then is transported into the urine through the multidrug resistant associated protein-4. In the lumen in has access to the Na+/Cl- transporter and inhibits it preventing Na+ reabsorption. The inhibition of Na+ reabsorption results in a low cytosolic concentration of Na+ and increases the solute concentration of the lumen. This decreases the lumen-epithelial cell concentration gradient and as a result, less water would be reabsorbed from the urine. This effect is valued in conditions such as hypertension because it allows more water to be excreted in urine rather than be absorbed in the blood where it increases blood volume. Side effects such as hypokalemia, hyponatremia, metabolic alkalosis, hypercalcemia, hyperglycemia, hyperuricemia, hyperlipidemia and sulfonamide allergy are possible from taking thiazide diuretics and can occur from taking cyclothiazide.

## Proteins
ATP-binding cassette sub-family C member 9 (ABCC9, O60706); Aquaporin-2 (AQP2, P41181); Transient receptor potential cation channel subfamily V member 5 (TRPV5, Q9NQA5); ATP-binding cassette sub-family C member 8 (ABCC8, Q09428); ATP-sensitive inward rectifier potassium channel 8 (KCNJ8, Q15842); ATP-sensitive inward rectifier potassium channel 11 (KCNJ11, Q14654); Sodium/calcium exchanger 3 (SLC8A3, P57103); Chloride channel protein ClC-Ka (CLCNKA, P51800); Sodium/potassium-transporting ATPase subunit alpha-1 (ATP1A1, P05023); Sodium/potassium-transporting ATPase subunit alpha-2 (ATP1A2, P50993); Sodium/potassium-transporting ATPase subunit alpha-3 (ATP1A3, P13637); Sodium/potassium-transporting ATPase subunit alpha-4 (ATP1A4, Q13733); Sodium/potassium-transporting ATPase subunit beta-1 (ATP1B1, P05026); Sodium/potassium-transporting ATPase subunit beta-2 (ATP1B2, P14415); Sodium/potassium-transporting ATPase subunit beta-3 (ATP1B3, P54709); Sodium/potassium-transporting ATPase subunit gamma (FXYD2, P54710); Solute carrier family 22 member 6 (SLC22A6, Q4U2R8); Multidrug resistance-associated protein 4 (ABCC4, O15439); ATPase, (Na+)/K+ transporting, beta 4 polypeptide; Transporter

## Genes in the diagram
SLC12A3

## Compounds and other labels in the diagram
Calcium; Chloride ion; Cyclothiazide; Potassium; Sodium; Water

## References
PMID 30422513, PMID 9048343, PMID 15509592, PMID 16120822, PMID 18768590, PMID 10945469, PMID 11549322, PMID 21671119, PMID 16554811, PMID 7716548, PMID 8595887, PMID 9573340